Regulon: CalR regulon
Species: Shewanella sp MR-4
Database: RegPrecise 3
Biological process: Utilization of aromatic compounds
Regulator family: TetR
Regulator locus tag: Shewmr4_0871
Regulog: CalR - Shewanellaceae
Regulator type: Transcription factor
Regulation mode: repressor
Size: 2 genes in 1 operons
Method: comparative genomics reconstruction; positions are relative to the first gene's start codon

Regulated operons:
- calB-calR. Site: AACCGACTAATCAGTCGGTT at -78 (score 7.2). Genes: calB (Shewmr4_0872): Probable coniferyl aldehyde dehydrogenase (EC 1.2.1.68); calR (Shewmr4_0871): Transcriptional regulator, TetR family.
